Sdr39u1: innate immunity interactions
Curated in InnateDB. Organism: Mus musculus.

- Egr2 interacts with Sdr39u1 (physical association; Sdr39u1 dna). chromatin immunoprecipitation assay, CD4-positive helper T cell, lymphoid tissue, PMID 23548837